# MAF1 complex

Organism: Homo sapiens

## Subunits
Mortality factor 4-like protein 1 (MORF4L1, UniProt Q9UBU8). Component of the NuA4 histone acetyltransferase (HAT) complex which is involved in transcriptional activation of select genes principally by acetylation of nucleosomal histones H4 and H2A. This modification may both alter nucleosome - DNA interactions and promote interaction of the modified histones with other proteins which positively regulate transcription. This complex may be required for the activation of transcriptional programs associated with oncogene and proto-oncogene mediated growth induction, tumor suppressor mediated growth arrest and replicative senescence, apoptosis, and DNA repair. The NuA4 complex ATPase and helicase activities seem to be, at least in part, contributed by the association of RUVBL1 and RUVBL2 with EP400. NuA4 may also play a direct role in DNA repair when directly recruited to sites of DNA damage. Also component of the mSin3A complex which acts to repress transcription by deacetylation of nucleosomal histones. Required for homologous recombination repair (HRR) and resistance to mitomycin C (MMC). Involved in the localization of PALB2, BRCA2 and RAD51, but not BRCA1, to DNA-damage foci.
MORF4 family-associated protein 1 (MRFAP1, UniProt Q9Y605)
Retinoblastoma-associated protein (RB1, UniProt P06400). Key regulator of entry into cell division that acts as a tumor suppressor. Promotes G0-G1 transition when phosphorylated by CDK3/cyclin-C. Acts as a transcription repressor of E2F1 target genes. The underphosphorylated, active form of RB1 interacts with E2F1 and represses its transcription activity, leading to cell cycle arrest. Directly involved in heterochromatin formation by maintaining overall chromatin structure and, in particular, that of constitutive heterochromatin by stabilizing histone methylation. Recruits and targets histone methyltransferases SUV39H1, KMT5B and KMT5C, leading to epigenetic transcriptional repression. Controls histone H4 'Lys-20' trimethylation. Inhibits the intrinsic kinase activity of TAF1. Mediates transcriptional repression by SMARCA4/BRG1 by recruiting a histone deacetylase (HDAC) complex to the c-FOS promoter. In resting neurons, transcription of the c-FOS promoter is inhibited by BRG1-dependent recruitment of a phospho-RB1-HDAC1 repressor complex. Upon calcium influx, RB1 is dephosphorylated by calcineurin, which leads to release of the repressor complex (By similarity). In case of viral infections, interactions with SV40 large T antigen, HPV E7 protein or adenovirus E1A protein induce the disassembly of RB1-E2F1 complex thereby disrupting RB1's activity.